Dilazep
Homo sapiens, Comparative Toxicogenomics Database, MeSH D004109

Dilazep results in increased activity of protein:
- NR1I2 (PMID 25455453)

Interactions in context:
- Dilazep inhibits the reaction [SLC29A1 protein results in increased uptake of Uridine] (PMID 9353301, 9396714)
